Organism: not recorded

Reactions catalysed
Dyspropterin + NADP => NADPH + 1-hydroxy-2-Oxopropyl tetrahydropterin
Dyspropterin + NADP => 6-Lactoyltetrahydropterin + NADPH
Sepiapterin + NADPH <= 7,8-Dihydroneopterin + NADP
6-Lactoyltetrahydropterin + NADP => Tetrahydrobiopterin + NADPH
6-Lactoyltetrahydropterin + NAD <=> 1-hydroxy-2-Oxopropyl tetrahydropterin + NADH

Enzyme or complex: Sepiapterin reductase (CG12117-PA, CG12117, UniProt B4F5L2)